Apoptosis Network (SBML model, repository sybila/biodivine-boolean-models) (part 2 of 2)

Publication: PMID 19422837

To understand the design principles of the molecular interaction network associated with the irreversibility of cell apoptosis and the stability of cell surviving, we constructed a Boolean network integrating both the intrinsic and extrinsic pro-apoptotic pathways with pro-survival signal transduction pathways. We performed statistical analyses of the dependences of cell fate on initial states and on input signals. The analyses reproduced the well-known pro- and anti-apoptotic effects of key external signals and network components. We found that the external GF signal by itself did not change the apoptotic ratio from randomly chosen initial states when there is no external TNF signal, but can significantly offset apoptosis induced by the TNF signal. While a complete model produces the expected irreversibility of the apoptosis process, alternative models missing one or more of four selected inter-component connections indicate that the feedback loops directly involving the caspase 3 are essential for maintaining irreversibility of apoptosis. The feedback loops involving P53 showed compensating effects when those involving caspase 3 have been removed. The GF signal significantly increases the stability of the surviving states of the network. The apoptosis network seems to use different modules by design to control the irreversibility of the apoptosis process and the stability of the surviving states. Such a design may accommodate the needed plasticity for the network to adapt to different cellular environments: depending on the strength of external pro-surviving signals, apoptosis can be induced either easily or difficultly by pro-apoptotic signal of varying strengths, but proceed with invariable irreversibility.

- JNK: symbol S_31; in cytosol; initial 0; levels 0-1. Mitogen-activated protein kinase 8 [Homo sapiens (human)]
- Cas8: symbol S_32; in cytosol; initial 0; levels 0-1. Caspase 8, apoptosis-related cysteine peptidase [Homo sapiens(human)]
- Apaf1: symbol S_33; in cytosol; initial 0; levels 0-1. Apoptotic peptidase activating factor 1 [Homo sapiens(human)] Uniprot ID: O14727
- TNFR2: symbol S_34; in cytosol; initial 0; levels 0-1. Tumor necrosis factor receptor superfamily, member 1B [Homo sapiens (human)]
- p53: symbol S_35; in cytosol; initial 0; levels 0-1. Tumor protein p53[Homo sapiens(human)]
- NFkB: symbol S_36; in cytosol; initial 0; levels 0-1. Referring to p65(RelA):p50 heterodimers in this context [1]. Nuclear factor
- cFLIP: symbol S_37; in cytosol; initial 0; levels 0-1. CASP8 and FADD-like apoptosis regulator [Homo sapiens(human)]
- NIK: symbol S_38; in cytosol; initial 0; levels 0-1. Mitogen-activated protein kinase kinase kinase 14 [Homo sapiens(human)] UniProt ID: Q99558
- IAP: symbol S_39; in cytosol; initial 0; levels 0-1. baculoviral IAP repeat-containing 2 (BIRC2) UniProt Accession ID: Q13490 baculoviral IAP repeat-containing 3 (BIRC3) UniProt Accession ID: Q13489 baculoviral IAP repeat-containing 4 (BIRC4)
- A20: symbol S_40; in cytosol; initial 0; levels 0-1. AN1-type zinc finger protein 5 UniProt ID: O76080 alternative names:
- Mito: symbol S_41; in cytosol; initial 0; levels 0-1. Represents the release of apoptotic signals from the mitochondria [1].

Logical rules
- Cas12: level 1 if S_18 = 1; otherwise 0
   inputs: Cas7 (activates)
   Cas7 activates Cas12 [1].
- BAD: level 1 if S_35 = 1 and not (S_29 = 1); otherwise 0
   inputs: AKT (inhibits), p53 (activates)
   BAD is activated by p53 and inactivated by AKT [1].
- IKK: level 1 if S_29 = 1 and not (S_40 = 1) or S_38 = 1 and not (S_40 = 1); otherwise 0
   inputs: AKT (activates), NIK (activates), A20 (inhibits)
   AKT and NIK each activate IKK, while A20 inhibits IKK and is dominant over both activators [1].
- TNFR1: level 1 if S_1 = 1; otherwise 0
   inputs: TNF (activates)
   TNFR1 is activated by TNF [1].
- TRAF2: level 1 if S_34 = 1 or S_26 = 1; otherwise 0
   inputs: RIP (activates), TNFR2 (activates)
   TNFR2 activates TRAF2 [1].  RIP activates TRAF2.
- IkB: level 1 if S_36 = 1 and not (S_4 = 1); otherwise 0
   inputs: IKK (inhibits), NFkB (activates)
   NFkB activates ikb and IKK deactivates ikb and is dominant over the effect of NFkB [1].
- PIP3: level 1 if S_20 = 1 and S_15 = 1 and not (S_22 = 1); otherwise 0
   inputs: PI3K (activates), PIP2 (activates), PTEN (inhibits)
   PI3K and pip2 are both required to activate pip3. PTEN inhibits pip3 and is dominant over all activators [1].
- APC: level 1 if S_25 = 1 and S_33 = 1 and S_41 = 1 and not (S_39 = 1); otherwise 0
   inputs: IAP (inhibits), Cas9 (activates), Apaf1 (activates), Mito (activates)
   Apaf1, Casp9 and Mito are all required to activate APC. IAP inhibits APC [1].
- Apoptosis: level 1 if S_19 = 1; otherwise 0
   inputs: DNADamageEvent (activates)
   DNADamageEvent activates Apoptosis.
- BclX: level 1 if S_36 = 1 and not (S_3 = 1 or S_35 = 1); otherwise 0
   inputs: NFkB (activates), BAD (inhibits), p53 (inhibits)
   NFkB activates BclX, while both BAD and p53 are inhibitor s of BclX and are dominant over NfkB [1].
- Cas6: level 1 if S_27 = 1 and not (S_39 = 1); otherwise 0
   inputs: IAP (inhibits), Cas3 (activates)
   Cas3 is positive regulator of Cas6 and IAP is a negative regulator of Cas6 and is dominant over Cas3 [1].
- JNKK: level 1 if S_17 = 1 and not (S_29 = 1); otherwise 0
   inputs: AKT (inhibits), MEKK1 (activates)
   MEKK1 activates JNKK, while AKT inhibits JNKK and is dominant over MEKK1 [1].
- TRAF: level 1 if S_24 = 1; otherwise 0
   inputs: TRADD (activates)
   TRADD activates TRAF [1].
- PIP2: level 1 if S_16 = 1; otherwise 0
   inputs: GFR (activates)
   GFR activates PIP2 [1].
- GFR: level 1 if S_23 = 1; otherwise 0
   inputs: GF (activates)
   GF activates GFR [1].
- MEKK1: level 1 if S_26 = 1; otherwise 0
   inputs: RIP (activates)
   RIP activates Mekk1 [1].
- Cas7: level 1 if S_9 = 1 and not (S_39 = 1) or S_32 = 1 and not (S_39 = 1); otherwise 0
   inputs: IAP (inhibits), Cas8 (activates), APC (activates)
   Caspase 7 is activated by APC or caspase 8. IAP is a negative regulator of caspase 7 and is dominant over both activators [1].
- DNADamageEvent: level 1 if S_27 = 1; otherwise 0
   inputs: Cas3 (activates)
   Cas3 activates DNADamage [1].
- PI3K: level 1 if S_16 = 1; otherwise 0
   inputs: GFR (activates)
   GFR activates PI3K [1].
- FADD: level 1 if S_24 = 1; otherwise 0
   inputs: TRADD (activates)
   TRADD activates FADD [1].
- PTEN: level 1 if S_35 = 1; otherwise 0
   inputs: p53 (activates)
   p53 activates PTEN [1].
- TRADD: level 1 if S_5 = 1; otherwise 0
   inputs: TNFR1 (activates)
   TNFR1 activates TRADD [1].
- Cas9: level 1 if S_27 = 1 and not (S_29 = 1 or S_39 = 1) or S_2 = 1 and not (S_29 = 1 or S_39 = 1); otherwise 0
   inputs: IAP (inhibits), AKT (inhibits), Cas3 (activates), Cas12 (activates)
- RIP: level 1 if S_24 = 1; otherwise 0
   inputs: TRADD (activates)
   TRADD activates RIP [1].
- Cas3: level 1 if S_12 = 1 and not (S_39 = 1) or S_32 = 1 and not (S_39 = 1) or S_9 = 1 and not (S_39 = 1); otherwise 0
   inputs: Cas6 (activates), IAP (inhibits), Cas8 (activates), APC (activates)
   APC, Cas6, and Cas8 can each activate Cas3. IAP is a negative regulator of Cas3 and is dominant over all positive regulators [1].
- BID: level 1 if S_32 = 1 and S_35 = 1 and not (S_11 = 1) or S_31 = 1 and S_35 = 1 and not (S_11 = 1); otherwise 0
   inputs: Cas8 (activates), BclX (inhibits), JNK (activates), p53 (activates)
   Cas8 and JNK are activators of BID but both require the presence of p53 to activate BID. BclX is an inhibitor of BID and is dominant over all activators [1].
- AKT: level 1 if S_8 = 1; otherwise 0
   inputs: PIP3 (activates)
   PIP3 activates Akt [1, 2].
- Mdm2: level 1 if S_29 = 1 or S_35 = 1; otherwise 0
   inputs: AKT (activates), p53 (activates)
   AKt and p53 each activate Mdm2 [1].
- JNK: level 1 if S_13 = 1; otherwise 0
   inputs: JNKK (activates)
   JNKK activates JNK [1].
- Cas8: level 1 if S_21 = 1 and not (S_37 = 1) or S_12 = 1 and not (S_37 = 1); otherwise 0
   inputs: Cas6 (activates), FADD (activates), cFLIP (inhibits)
   Cas6 and FADD can each independently activate cas8. cFlip is an inhibitor of cas8 and is dominant over both activators [1].
- Apaf1: level 1 if S_35 = 1; otherwise 0
   inputs: p53 (activates)
   p53 activates Apaf1 [1].
- TNFR2: level 1 if S_1 = 1; otherwise 0
   inputs: TNF (activates)
   TNF activates TNFR2 [1].
- p53: level 1 if S_19 = 1 and not (S_30 = 1) or S_31 = 1 and not (S_30 = 1); otherwise 0
   inputs: Mdm2 (inhibits), DNADamageEvent (activates), JNK (activates)
   DNADamageEvent and JNK each activate p53. Mdm2 inhibits p53 and is dominant over both activators [1].
- NFkB: level 1 if not (S_7 = 1); otherwise 0
   inputs: IkB (inhibits)
   IkB inactivates NFkB [1].
- cFLIP: level 1 if S_14 = 1; otherwise 0
   inputs: TRAF (activates)
   TRAF activates cFLIP [1].
- NIK: level 1 if S_6 = 1; otherwise 0
   inputs: TRAF2 (activates)
   TRAF2 activates NIK [1].
- IAP: level 1 if S_36 = 1 and not (S_41 = 1 or S_27 = 1 and S_12 = 1); otherwise 0
   inputs: Cas6 (activates), Cas3 (inhibits), NFkB (activates), Mito (inhibits)
   NFkB activates IAP. Mito can inhibit IAP and Cas3 and Cas6 jointly inhibit IAP. All inhibitors are dominant over activators[1].
- A20: level 1 if S_36 = 1; otherwise 0
   inputs: NFkB (activates)
   NFkB inhibits A20 [1].
- Mito: level 1 if S_28 = 1 and not (S_11 = 1); otherwise 0
   inputs: BclX (inhibits), BID (activates)
   BID activates Mito, while BclX deactivates Mito and is dominant over BID [1].